K-Cl cotransporter 1
Class: transporter
Family: SLC12 family of cation-coupled chloride transporters
Genes: human SLC12A4; mouse Slc12a4; rat Slc12a4

Ligands:
DIOA (inhibitor, inhibition, non-selective; human)